MNXR115118: phosphatidylinositol N-acetylglucosaminyltransferase

Reaction: UDP (MNXM1102128) + H(+) (MNXM1) + a 6-(N-acetyl-alpha-D-glucosaminyl)-1-phosphatidyl-1D-myo-inositol (MNXM741479) = UDP-N-acetyl-alpha-D-glucosamine (MNXM1104529) + phosphatidylinositol 40:3(1-) (MNXM730327)
Mass and charge balanced.
Compounds:
- UDP (MNXM1102128; chebi:58223), C9H11N2O12P2, charge -3, SMILES O=C1C=CN([C@@H]2O[C@H](COP(=O)([O-])OP(=O)([O-])[O-])[C@@H](O)[C@H]2O)C(=O)N1
- H(+) (MNXM1; mnx:PROTON), H, charge 1, SMILES [H+]
- a 6-(N-acetyl-alpha-D-glucosaminyl)-1-phosphatidyl-1D-myo-inositol (MNXM741479; metacycM:CPD-452), C19H29NO18P*2, charge -1, SMILES [*]C(=O)OC[C@H](COP(=O)([O-])O[C@@H]1[C@H](O)[C@H](O)[C@@H](O)[C@H](O)[C@H]1O[C@H]1O[C@H](CO)[C@@H](O)[C@H](O)[C@H]1NC(C)=O)OC([*])=O
- UDP-N-acetyl-alpha-D-glucosamine (MNXM1104529; chebi:57705), C17H25N3O17P2, charge -2, SMILES CC(=O)N[C@H]1[C@@H](OP(=O)([O-])OP(=O)([O-])OC[C@H]2O[C@@H](N3C=CC(=O)NC3=O)[C@H](O)[C@@H]2O)O[C@H](CO)[C@@H](O)[C@@H]1O
- phosphatidylinositol 40:3(1-) (MNXM730327; chebi:132692), C11H16O13P*2, charge -1, SMILES [*]C(=O)OC[C@H](COP(=O)([O-])O[C@@H]1[C@H](O)[C@H](O)[C@@H](O)[C@H](O)[C@H]1O)OC([*])=O
EC numbers: 2.4.1.198 (phosphatidylinositol N-acetylglucosaminyltransferase)

The same reaction in each source database:
- MetaCyc 2.4.1.198-RXN: UDP-N-acetyl-alpha-D-glucosamine + a 1-phosphatidyl-1D-myo-inositol => a 6-(N-acetyl-alpha-D-glucosaminyl)-1-phosphatidyl-1D-myo-inositol + UDP + H+
